Organism: Escherichia coli O139:H28 (strain E24377A / ETEC)

Sub-pathway: 3-deoxy-D-manno-octulosonate from D-ribulose 5-phosphate
Step 2 of 3: 2-dehydro-3-deoxyphosphooctonate aldolase, gene kdsA (EcE24377A_1363), UniProt A7ZKY9, EC 2.5.1.55
  D-arabinose 5-phosphate + phosphoenolpyruvate + H2O = 3-deoxy-alpha-D-manno-2-octulosonate-8-phosphate + phosphate [RHEA:14053]
  Location: Cytoplasm
  Evidence for the pathway: by sequence model

Pathway: 3-deoxy-D-manno-octulosonate biosynthesis (carbohydrate biosynthesis) in Escherichia coli O139:H28 (strain E24377A / ETEC).
